Candidate Homo sapiens genes, from OCR of the figure and alias matching: TGFA, STAT3, EGFR, WNT2, FZD2, CCND1, BIRC5, CXCR4

Caption: Graphical depiction of mechanisms responsible for inflammatory response mediating the onset of cancer via STAT3 signaling pathway. A large number of conserved upstream receptors, known to be important in cancer progression, can activate the canonical STAT3 signaling pathway. Cognate ligands that stimulate these receptors include hormones, cytokines, growth factors, LPS, and others. Following phosphorylation, homodimerisation, and nuclear translocation of the STAT3 dimer, the cytoplasmic STAT3 molecule is activated. The transcriptional machinery responsible for multiple features of cancer progression, including stimulation of immune escape, induction of proliferation, release of pro-inflammatory cytokines, inhibition of apoptosis, angiogenesis, metastasis, chemoresistance, and radio-resistance, as well as an increase in the expression of tumor-related genes, is activated by the STAT3 dimer within the nucleus. GRIM-19 facilitates the recruitment of non-canonical STAT3 signaling to mitochondria. MitoStat3, also known as mitochondrial STAT3, controls events other than transcription, such as ATP generation, reduction of ROS release, and elevation of mitochondrial Ca2+. Abbreviations: CXCR4, CXC chemokine receptor 4; STAT3, signal transducer and activator of transcription 3; VEGF, vascular endothelial factor; CXCR4, CXC chemokine receptor 4; NK, natural killer; BIRC5, baculoviral inhibitor of apoptosis repeat-containing 5; NKp30, natural cytotoxicity receptor 1 (NCR1); MMP, Matrix metalloproteinase; LPS, lipopolysaccharide; EGFR, epidermal growth factor receptor; ROS, reactive oxygen species; TNF-α, tumor necrosis factor-α; Ca2+, calcium; PD-L1, programmed death-ligand, BCL-XL, B-cell lymphoma-extra-large; TLR, Toll-like receptor; P, phosphate group; MCL1, myeloid cell leukemia-1; MCL1, myeloid cell leukemia-1; HIF-1α, hypoxia-inducible factor 1α; mSTAT3, mitochondrial signal transducer and activator of transcription 3
Paper: Targeting inflammation in cancer therapy: from mechanistic insights to emerging therapeutic approaches. Saad Bakrim, et al. J Transl Med. 2025;23(NA). PMC12107871, F2
Pathway figure: Graphical depiction of mechanisms responsible for inflammatory response mediating the onset of cancer via STAT3 signaling pathway
